Pathway: glycolysis
Organism: Cavia porcellus (Guinea pig)

Class: Carbohydrate degradation

Sub-pathway: pyruvate from D-glyceraldehyde 3-phosphate
Step 1 of 5: Glyceraldehyde-3-phosphate dehydrogenase, gene GAPDH, UniProt P70685, EC 1.2.1.12, 2.6.99.-
  D-glyceraldehyde 3-phosphate + phosphate + NAD(+) <=> (2R)-3-phospho-glyceroyl phosphate + NADH + H(+) [RHEA:10300]
  S-nitroso-L-cysteinyl-[GAPDH] + L-cysteinyl-[protein] => L-cysteinyl-[GAPDH] + S-nitroso-L-cysteinyl-[protein] [RHEA:66684]
  D-erythrose 4-phosphate + phosphate + NAD(+) = (2R,3R)-1,4-bisphosphoerythronate + NADH + H(+) [RHEA:86563]
  Regulation: Glyceraldehyde-3-phosphate dehydrogenase activity is inhibited by fumarate, via the formation of S-(2-succinyl)cysteine residues.
  Location: Cytoplasm, cytosol. Cytoplasm, cytoskeleton. Nucleus
  Function: Catalyzes the conversion of D-glyceraldehyde 3-phosphate (G3P) into 3-phospho-D-glyceroyl phosphate in glycolysis and the reverse reaction in gluconeogenesis (By similarity). Also catalyzes the side reaction which converts D-erythrose 4-phosphate to 1,4-bisphosphoerythronate with 3500-fold lower catalytic efficiency than it displays with G3P (By similarity). 1,4-bisphosphoerythronate is subsequently converted to 4-phosphoerythronate which can be dephosphorylated by PGP, preventing the accumulation of high 4-phosphoerythronate levels which would otherwise inhibit the pentose phosphate pathway (By similarity). Shows nitrosylase activity, thereby playing a role in nuclear functions (By similarity). Modulates the organization and assembly of the cytoskeleton. Facilitates the CHP1-dependent microtubule and membrane associations through its ability to stimulate the binding of CHP1 to microtubules (By similarity). Component of the GAIT (gamma interferon-activated inhibitor of translation) complex which mediates interferon-gamma-induced transcript-selective translation inhibition in inflammation processes. Upon interferon-gamma treatment assembles into the GAIT complex which binds to stem loop-containing GAIT elements in the 3'-UTR of diverse inflammatory mRNAs (such as ceruplasmin) and suppresses their translation. Also plays a role in innate immunity by promoting TNF-induced NF-kappa-B activation and type I interferon production, via interaction with TRAF2 and TRAF3, respectively (By similarity). Participates in nuclear events including transcription, RNA transport, DNA replication and apoptosis. Nuclear functions are probably due to the nitrosylase activity that mediates cysteine S-nitrosylation of nuclear target proteins such as SIRT1, HDAC2 and PRKDC (By similarity).
